ethylmalonyl-CoA pathway

Organisms with evidence: Pseudomonas simiae, Homo sapiens, Enterococcus faecalis, Clostridium kluyveri, Cupriavidus necator, Metallosphaera sedula, Escherichia coli str. K-12 substr. MG1655, Cereibacter sphaeroides, Clostridium acetobutylicum ATCC 824, Methylibium petroleiphilum PM1, Saccharomyces cerevisiae, Arabidopsis thaliana, Methanothermococcus thermolithotrophicus, Zoogloea ramigera, Methylorubrum extorquens AM1, Haloarcula marismortui, Chloroflexus aurantiacus, Rhodobacter capsulatus
Source: MetaCyc

Reaction steps:
1. 2 acetyl-CoA <=> acetoacetyl-CoA + coenzyme A (EC 2.3.1.16, 2.3.1.9; ACETYL-COA-ACETYLTRANSFER-RXN)
   enzyme: acetyl-CoA C-acetyltransferase [Pseudomonas simiae], encoded by PS417_10515 (A0A1N7U0F8)
   enzyme: acetyl-CoA acetyltransferase [Homo sapiens], encoded by ACAT1 (P24752); activated by Na+ (allosteric), K+ (allosteric)
   enzyme: acetyl-CoA C-acetyltransferase [Enterococcus faecalis], encoded by mvaE (Q9FD70); inhibited by coenzyme A (competitive)
   enzyme: acetyl-CoA acetyltransferase [Clostridium kluyveri], encoded by thlA1 (A5N3I5); cofactors: L-selenomethionine
   enzyme: acetyl-CoA C-acetyltransferase, gene not recorded (protein acetyl-CoA C-acetyltransferase monomer)
   enzyme: acetyl-CoA acetyltransferase [Cupriavidus necator], encoded by phbA (H16_A1438)
   enzyme: acetyl-CoA C-acetyltransferase [Cupriavidus necator], encoded by bktB (H16_A1445)
   enzyme: acetoacetyl-CoA β-ketothiolase [Metallosphaera sedula], encoded by Msed_0656 (A4YEH9)
   enzyme: acetoacetyl-CoA thiolase, gene not recorded
   enzyme: acetyl-CoA acetyltransferase [Escherichia coli], encoded by atoB (b2224); inhibited by acetoacetyl-CoA; located in cytosol
   enzyme: acetyl-CoA acetyltransferase [Cereibacter sphaeroides], encoded by phaA (Q3IZW1)
   enzyme: acetyl-CoA acetyltransferase [Homo sapiens], encoded by ACAT2 (Q9BWD1)
   enzyme: acetyl-CoA acetyltransferase [Clostridium acetobutylicum], encoded by thl (CA_C2873); inhibited by iodoacetamide, 5,5'-dithio-bis-2-nitrobenzoate, coenzyme A (competitive), ATP, butanoyl-CoA; located in cytosol
   enzyme: acetyl-CoA C-acetyltransferase [Methylibium petroleiphilum PM1], encoded by Mpe_A3367 (A2SL81)
   enzyme: acetyl-CoA acetyltransferase [Saccharomyces cerevisiae], encoded by ERG10 (YPL028W); located in cytoplasm
   enzyme: acetyl-CoA acetyltransferase [Arabidopsis thaliana], encoded by AACT2, AACT1
   enzyme: acetyl-CoA acetyltransferase [Methanothermococcus thermolithotrophicus], encoded by mvaE (A0A384E138)
2. acetoacetyl-CoA + NADPH + H+ => (3R)-3-hydroxybutanoyl-CoA + NADP+ (EC 1.1.1.36; RXN-5901)
   enzyme: acetoacetyl-CoA reductase [Zoogloea ramigera], encoded by phbB (P23238)
   enzyme: acetoacetyl-CoA reductase [Cupriavidus necator], encoded by phbB (D3UAK7)
   enzyme: 3-hydroxybutyryl-CoA dehydrogenase, gene not recorded (protein 3-hydroxybutyryl-CoA dehydrogenase subunit); inhibited by p-chloromercuribenzoate
   enzyme: acetoacetyl-CoA reductase [Cereibacter sphaeroides], encoded by phaB (Q3IZW0)
3. (3R)-3-hydroxybutanoyl-CoA <=> crotonyl-CoA + H2O (EC 4.2.1.55; 3-HYDROXBUTYRYL-COA-DEHYDRATASE-RXN)
   enzyme: crotonyl-CoA hydratase [Escherichia coli], encoded by paaZ (b1387)
4. crotonyl-CoA + CO2 + NADPH => (2S)-ethylmalonyl-CoA + NADP+ (EC 1.3.1.85; RXN-8957)
   enzyme: crotonyl-CoA carboxylase/reductase [Cereibacter sphaeroides], encoded by ccr (RHOS4_25750)
   enzyme: crotonyl-CoA carboxylase/reductase [Methylobacterium extorquens], encoded by ccr (C5AP81)
5. (2S)-ethylmalonyl-CoA => (2R)-ethylmalonyl-CoA (EC 5.1.99.1; RXN-16391)
   enzyme: ethylmalonyl-CoA epimerase [Cereibacter sphaeroides], encoded by epi (B8XVS7); cofactors: Co2+
6. (2R)-ethylmalonyl-CoA => (2S)-methylsuccinyl-CoA (EC 5.4.99.63; RXN-8958)
   enzyme: (2R)-ethylmalonyl-CoA mutase [Cereibacter sphaeroides], encoded by ecm (RHOS4_25760); cofactors: adenosylcobalamin
7. (2S)-methylsuccinyl-CoA + an oxidized electron-transfer flavoprotein + H+ => 2-methylfumaryl-CoA + a reduced electron-transfer flavoprotein (EC 1.3.8.12; RXN-8959)
   enzyme: (2S)-methylsuccinyl-CoA dehydrogenase [Cereibacter sphaeroides], encoded by mcd (D3JV03); cofactors: FAD
8. 2-methylfumaryl-CoA + H2O <=> (2R,3S)-β-methylmalyl-CoA (EC 4.2.1.148; RXN-8960)
   enzyme: mesaconyl-CoA hydratase [Cereibacter sphaeroides], encoded by mch (RHOS4_25880)
   enzyme: mesaconyl-CoA hydratase [Haloarcula marismortui], encoded by mch (rrnAC0688)
   enzyme: β-methylmalyl-CoA dehydratase [Chloroflexus aurantiacus], encoded by mch (Caur_0173)
9. (2R,3S)-β-methylmalyl-CoA <=> glyoxylate + propanoyl-CoA (EC 4.1.3.24; RXN-8961)
   enzyme: β-methylmalyl-CoA lyase [Rhodobacter capsulatus], encoded by mcl1 (B6E2X2)
   enzyme: β-methylmalyl-CoA lyase, gene not recorded (protein L-malyl-CoA/beta-methylmalyl-CoA lyase monomer)
   enzyme: β-methylmalyl CoA lyase [Chloroflexus aurantiacus], encoded by mclA (Caur_0174); activated by Mg2+ (allosteric)
   enzyme: β-methylmalyl-CoA lyase [Haloarcula marismortui], encoded by mcl (rrnAC0690); cofactors: Mn2+
   enzyme: beta-methylmalyl-CoA lyase [Cereibacter sphaeroides], encoded by mcl1
10. glyoxylate + acetyl-CoA <=> (S)-malyl-CoA (EC 4.1.3.24; MALYL-COA-LYASE-RXN)
   enzyme: malyl coenzyme A lyase [Methylobacterium extorquens], encoded by mclA (P71503); activated by Mg2+ (allosteric); inhibited by (R)-malyl-CoA
   enzyme: L-malyl CoA lyase [Chloroflexus aurantiacus], encoded by mclA (Caur_0174); activated by Mg2+ (allosteric)
   enzyme: (S)-malyl-CoA lyase, gene not recorded (protein L-malyl-CoA/beta-methylmalyl-CoA lyase monomer)
   enzyme: malyl-CoA synthase [Haloarcula marismortui], encoded by ms (rrnAC1965); cofactors: Mg2+
   enzyme: (S)-malyl-CoA lyase [Haloarcula marismortui], encoded by mcl (rrnAC0690); cofactors: Mn2+
   enzyme: malyl-CoA lyase [Rhodobacter capsulatus], encoded by mcl1 (B6E2X2); activated by Mn2+ (allosteric)
   enzyme: malyl coenzyme A lyase [Cereibacter sphaeroides], encoded by mcl1
11. phosphate + (S)-malyl-CoA + ADP <=> (S)-malate + coenzyme A + ATP (EC 6.2.1.9; MALATE--COA-LIGASE-RXN)
   enzyme: malate thiokinase [Methylobacterium extorquens], encoded by mtkB (MexAM1_META1p1731) + mtkA (MexAM1_META1p1730)

Genes (29): PS417_10515, ACAT1, mvaE, thlA1, phbA, bktB, Msed_0656, atoB, phaA, ACAT2, thl, Mpe_A3367, ERG10, AACT2, AACT1, phbB, phaB, paaZ, ccr, epi, ecm, mcd, mch, mcl1, mclA, mcl, ms, mtkB, mtkA

Identifier: PWY-5741
Synonyms: ethylmalonyl pathway
Pathway class: Generation of Precursor Metabolites and Energy
Linked pathways: (S)-malate -> Biosynthesis; propanoyl-CoA -> propanoyl CoA degradation I
Expected taxonomic range: Bacteria
Key reactions: crotonyl-CoA carboxylase/reductase
